Pathway figure: Tartary buckwheat flavonoids relieve the tendency of mammary fibrosis induced by HFD during pregnancy and lactation
Paper: Tartary buckwheat flavonoids relieve the tendency of mammary fibrosis induced by HFD during pregnancy and lactation. Xingchi Kan, et al. Aging (Albany NY). 2021 Dec 15;13(23):25377-25392. PMC8714130, F9
Candidate Homo sapiens genes, from OCR of the figure and alias matching: MPO, IL1B, TNF, SMAD3, CDH1

Caption: The effect of TBF on alleviating mammary fibrosis tendency and its underlying mechanism induced by HFD during pregnancy and lactation. HFD during pregnancy and lactation caused inflammation of mammary tissue, destroyed the blood-milk barrier, and induced fibrotic lesions tendency in mammary. TBF significantly alleviates the inflammatory response caused by HFD, repairs the blood-milk barrier, and relieves the tendency of mammary tissue fibrosis. Potential protective mechanism of TBF: TBF inhibited the activation of the AKT/NF-KB signaling pathway, effectively inhibiting the inflammatory response to the induction of fibrosis; TBF promoted the expression of tight junction proteins claudin-3, occluding, and ZO-1, and repairs blood-milk barrier to reduce the risk of mammary tissue being exposed; TBF inhibited the activation of TGF-β/Smad signal and inhibits the occurrence of fibrosis tendency.
